An enzyme

The enzyme described above: Deleted entry
EC 2.4.1.77
Class: Transferases > Glycosyltransferases > Hexosyltransferases

Comment:
- Deleted entry: UDP-glucuronate-bilirubin-glucuronoside glucuronosyltransferase. Now included with EC 2.4.1.17, glucuronosyltransferase

History:
- EC 2.4.1.77 created 1976, deleted 1984
